Reaction: 2 oxidized [2Fe-2S]-[ferredoxin] + CoA + a 2-oxocarboxylate = 2 reduced [2Fe-2S]-[ferredoxin] + CO2 + an acyl-CoA
Not balanced or not checked.
Compounds:
- oxidized [2Fe-2S]-[ferredoxin] (MNXM1089881; rheaG:10000)
- CoA (MNXM727276; chebi:57287), C21H32N7O16P3S, charge -4, SMILES CC(C)(COP(=O)([O-])OP(=O)([O-])OC[C@H]1O[C@@H](N2C=NC3=C2N=CN=C3N)[C@H](O)[C@@H]1OP(=O)([O-])[O-])[C@@H](O)C(=O)NCCC(=O)NCCS
- a 2-oxocarboxylate (MNXM730322; chebi:35179), C2O3*, charge -1, SMILES [*]C(=O)C(=O)[O-]
- reduced [2Fe-2S]-[ferredoxin] (MNXM1089882; rheaG:10001)
- CO2 (MNXM13; chebi:16526), CO2, charge 0, SMILES O=C=O
- an acyl-CoA (MNXM729257; chebi:58342), C22H31N7O17P3S*, charge -4, SMILES [*]C(=O)SCCNC(=O)CCNC(=O)[C@H](O)C(C)(C)COP(=O)([O-])OP(=O)([O-])OC[C@H]1O[C@@H](N2C=NC3=C2N=CN=C3N)[C@H](O)[C@@H]1OP(=O)([O-])[O-]

The same reaction in each source database:
- Rhea: a 2-oxocarboxylate + 2 oxidized [2Fe-2S]-[ferredoxin] + CoA = an acyl-CoA + 2 reduced [2Fe-2S]-[ferredoxin] + CO2 + H(+)

Names: 2-oxoacid oxidoreductase (ferredoxin)
EC numbers: 1.2.7.11 (2-oxoacid oxidoreductase (ferredoxin))
Source identifiers: Rhea 42316
MetaNetX MNXR168159
